dl-Methylephedrine hydrochloride (JP18)
KEGG drug D02109
Also called: Methy-F (TN)

Properties
- Formula: C11H17NO. HCl
- Exact mass: 215.1077
- Mol weight: 215.72

Efficacy
- Antitussive, Bronchodilator, Adrenergic receptor agonist

Targets
- ADRA1
- ADRA2
- ADRB

Pathways of the targets
- Calcium signaling pathway (hsa04020)
- Neuroactive ligand-receptor interaction (hsa04080)
- Adrenergic signaling in cardiomyocytes (hsa04261)
- Vascular smooth muscle contraction (hsa04270)
- Salivary secretion (hsa04970)

Class
- Cardiovascular agent
- DG01456  Adrenergic receptor agonist
- Respiratory system agent
- DG03282  Ephedrine-containing preparation

Classification
- Therapeutic category of drugs in Japan > 2  Agents affecting individual organs > 22  Respiratory organ agents > 222  Antitussives > 2221  Ephedrines and Ephedra herbs
- Classification of Japanese OTC drugs > Agents for nervous and sensory systems > 01 Cold remedy (oral use)
- Classification of Japanese OTC drugs > Agents for respiratory organs > 26 Antitussives and expectorants
- Classification of Japanese OTC drugs > Agents for  urogenital organs and anus > 30 Hemorrhoid drugs for external use
- Classification of Japanese OTC drugs > Agents for otolaryngologic use > 69 Oral medicine for nasal inflammation
- Risk category of Japanese OTC drugs > Designated second-class OTC drugs > Inorganic and organic chemicals > Methylephedrine
- Risk category of Japanese OTC drugs > Second-class OTC drugs > Inorganic and organic chemicals > Methylephedrine
- Drug groups > Cardiovascular agent > DG01456  Adrenergic receptor agonist > DG01229  Methylephedrine
- Drug groups > Respiratory system agent > DG03282  Ephedrine-containing preparation
- Target-based classification of drugs > G Protein-coupled receptors > Rhodopsin family > Adrenaline > ADRA1
- Target-based classification of drugs > G Protein-coupled receptors > Rhodopsin family > Adrenaline > ADRA2
- Target-based classification of drugs > G Protein-coupled receptors > Rhodopsin family > Adrenaline > ADRB
- Drugs listed in the Japanese Pharmacopoeia > Chemicals
- Narcotics and psychotropics in Japan [br08308.html] > Stimulants by Control Act Article 2 Appended Table and Cabinet Order

Comment
- Phenethylamine derivative
- Same as: C13639
- Therapeutic category: 2221
- Chemical structure group: DG01229
- Product (DG01229): D02109<JP>
- Product (mixture): D04313<JP> D04342<JP> D08695<JP>

Cross-references
- CAS: 18760-80-0
- PubChem: 7849170
- LigandBox: D02109
- NIKKAJI: J237.399H
